Pathway figure: Serine pathway (assimilation of formaldehyde) is used by some chemolithoautotrophs, for example several methanotrophs
Paper: The evolution of photosynthesis…again?. Lynn J Rothschild. Philos Trans R Soc Lond B Biol Sci. 2008 Aug 27;363(1504):2787-2801. PMC2606773, F5

Caption: Serine pathway (assimilation of formaldehyde) is used by some chemolithoautotrophs, for example several methanotrophs. Methanotrophic bacteria oxidize methane and methanol to formaldehyde that condenses with glycine to form serine that can be assimilated to form intermediates of the central metabolic pathways. During this stage, phosphoenolpyruvate is carboxylated by phosphoenolpyruvate carboxylase to form oxaloacetate. The intermediate compounds are then used for biosynthesis. The net balance of this cycle is the fixation of 2 mol of formaldehyde and 1 mol of CO2 into 1 mol of 3-phosphoglycerate, which is used for biosynthesis, at the expense of 2 mol of ATP and the oxidation of 2 mol of NAD(P)H.
